3,5-Dichloro-2,5-dihydro-2-oxofuran-5-acetate (cpd02816) in ModelSEED biochemistry

formula C6H3Cl2O4, charge -1, mass 209.0; SMILES O=C([O-])CC1(Cl)C=C(Cl)C(=O)O1; InChIKey RNYNGUYSDYOCLB-UHFFFAOYSA-M

Synonyms: (2,4-dichloro-5-oxo-2,5-dihydrofuran-2-yl)acetate; 2,4-Dichloro-2,5-dihydro-5-oxofuran-2-acetate; 2,4-dichloro-2,5-dihydro-5-oxofuran-2-acetate; 2,4-dichloro-5-oxo-2,5-dihydro-2-furylacetate; 2,4-dichloro-5-oxo-2,5-dihydro-2-furylacetate anion

KEGG C04625; MetaCyc 24-DICHLORO-25-DIHYDRO-5-OXOFURAN-2-AC; ChEBI 57641

Formed in:
- H+ + 2,4-Dichloro-cis,cis-muconate => 3,5-Dichloro-2,5-dihydro-2-oxofuran-5-acetate (rxn03018, EC 5.5.1.11)
Consumed in:
- 3,5-Dichloro-2,5-dihydro-2-oxofuran-5-acetate <=> H+ + Cl- + cis-2-Chlorodienelactone (rxn40001)
- 3,5-Dichloro-2,5-dihydro-2-oxofuran-5-acetate <=> H+ + Cl- + trans-2-Chlorodienelactone (rxn46341)